Causal activity model. Organism: Xenopus laevis.

1. activity of rfx2.L [morpholino experiment: PMID 24424412]
   part of: motile cilium assembly [PMID 24424412]
2. activity of rfx2.L [morpholino experiment: PMID 24424412]
   part of: regulation of motile cilium assembly [PMID 24424412]
3. DNA-binding transcription factor activity, enabled by rfx2.L [chromatin immunoprecipitation-seq: PMID 24424412]
   input: ribc2.L [PMID 24424412]

Gene products: rfx2.L, ribc2.L

Model: Xenopus rfx2 and ribc2 involved in motile cilium assembly